Pathway figure: Pathway for synthesis and degradation of isoprenols
Paper: Fatty Aldehyde and Fatty Alcohol Metabolism: Review and Importance for Epidermal Structure and Function. William B. Rizzo. Biochim Biophys Acta. ;1841(3):377-389. PMC3993971, F6

Caption: Pathway for synthesis and degradation of isoprenols. Dashed arrows represent regulatory interactions, either inhibitory (circled line), or stimulatory (circled plus sign).
